MNXR198525: S-Adenosyl-L-methionine:phosphodimethylethanolamine N-methyltransferase Glycerophospholipid metabolism

Reaction: S-adenosyl-L-homocysteine + H(+) + phosphocholine = S-adenosyl-L-methionine + N,N-dimethylethanolamine phosphate
Mass and charge balanced.
Compounds:
- S-adenosyl-L-homocysteine (MNXM1102167; chebi:57856), C14H20N6O5S, charge 0, SMILES NC1=NC=NC2=C1N=CN2[C@@H]1O[C@H](CSCC[C@H]([NH3+])C(=O)[O-])[C@@H](O)[C@H]1O
- H(+) (MNXM1; mnx:PROTON), H, charge 1, SMILES [H+]
- phosphocholine (MNXM229; chebi:295975), C5H13NO4P, charge -1, SMILES C[N+](C)(C)CCOP(=O)([O-])[O-]
- S-adenosyl-L-methionine (MNXM1363767; chebi:59789), C15H23N6O5S, charge 1, SMILES C[S+](CC[C@H]([NH3+])C(=O)[O-])C[C@H]1O[C@@H](N2C=NC3=C2N=CN=C3N)[C@H](O)[C@@H]1O
- N,N-dimethylethanolamine phosphate (MNXM2261; chebi:58641), C4H11NO4P, charge -1, SMILES C[NH+](C)CCOP(=O)([O-])[O-]
EC numbers: 2.1.1.103 (phosphoethanolamine N-methyltransferase)

The same reaction in each source database:
- BiGG r0789 (S-Adenosyl-L-methionine:phosphodimethylethanolamine N-methyltransferase Glycerophospholipid metabolism): S-Adenosyl-L-homocysteine + Choline phosphate C5H13NO4P = S-Adenosyl-L-methionine + Phosphodimethylethanolamine
- KEGG R06869 (S-adenosyl-L-methionine:phosphodimethylethanolamine N-methyltransferase): S-Adenosyl-L-methionine + Phosphodimethylethanolamine <=> S-Adenosyl-L-homocysteine + Choline phosphate
- MetaCyc RXN-5643: S-adenosyl-L-methionine + N-dimethylethanolamine phosphate => H+ + phosphocholine + S-adenosyl-L-homocysteine
- Rhea 25325: N,N-dimethylethanolamine phosphate + S-adenosyl-L-methionine = phosphocholine + S-adenosyl-L-homocysteine + H(+)
- ModelSEED rxn04682 (S-Adenosyl-L-methionine:phosphodimethylethanolamine N-methyltransferase; N-methyltransferase; R06869; S-Adenosyl-L-methionine:phosphodimethylethanolamine): S-Adenosyl-L-methionine + Phosphodimethylethanolamine = S-Adenosyl-homocysteine + H+ + Phosphocholine
- ModelSEED rxn31984 (S-Adenosyl-L-methionine:phosphodimethylethanolamine N-methyltransferase; N-methyltransferase; S-Adenosyl-L-methionine:phosphodimethylethanolamine; rxn1180_r): S-Adenosyl-L-methionine + Phosphodimethylethanolamine = S-Adenosyl-homocysteine + H+ + Phosphocholine
- VMH r0789: S-Adenosyl-L-methionine + Phosphodimethylethanolamine => S-Adenosyl-L-homocysteine + choline phosphate(1-)
